Candidate Homo sapiens genes, from OCR of the figure and alias matching: CCR1, CD4, STAT3, THRIL, WDR5, HNRNPL, IFNG, AR

Caption: The functions of lncRNAs in autoimmune cells, T cells, B cells, macrophages, NK, and dendritic cells. (a) Lnc-DC expression is needed for differentiation of human monocytes into dendritic cells. Lnc-DC promotes STAT3 phosphorylation through inhibiting the action of Src homology region 2 domain-containing phosphatase-1 (SHP-1) []. (b) LincRNA-COX-2 is located in COX2 gene in mouse bone marrow-derived macrophages. It has extensive effects on inflammatory gene expression, repressing the transcription of anti-inflammatory genes in nonstimulated cells and promoting the expression of proinflammatory genes following Pam3Csk4 exposure via an interaction with hnRNP-A/B and A2/B1 []. (c) LincR-Ccr2-5′AS positively regulates the expression of genes involved in immunity particularly; lincR-Ccr2-5′AS regulates the transcription of several chemokine receptor genes in mouse, CD4+ TH2 cells, STAT-6 pathway []; (d) LincRNA (THRIL), as a key player in regulating the TNF-α and its expression was obviously lower during the acute phase of immune response. It was identified as an antisense lncRNA through a RNA-protein complex with hnRNPL and promotes TNF transcription []. (e) PACER is located upstream of the Cox2 transcriptional start site and is expressed in the antisense direction for innate immune response helping in gene expression, production of inflammatory mediators, and finally differentiation of monocytes/macrophages and dendritic cells []. (f) Chromatin modifier, for example, NeST, a lincRNA located downstream of Ifng which promotes the transcription of Ifng, WDR5, core submits of the MLL H3K4 methyltransferases, and facilitate the histone methylation at the Ifng locus, which promotes the transcription of Ifng in Th1 CD4+/CD8+ T cells. lncRNA also typically interacts with other transcripts and regulates miRNAs pathway, translation splicing, and RNA turnover []. LncRNAs characterized to regulate the abundance of genomically neighbouring (cis- and trans-acting) gene products [].
Paper: The Emerging Functions of Long Noncoding RNA in Immune Cells: Autoimmune Diseases. Keshav Raj Sigdel, et al. J Immunol Res. 2015;2015:848790. PMC4451983, F2
Pathway figure: Functions of lncRNAs in autoimmune cells, T cells, B cells, macrophages, NK, and dendritic cells
